Automatic matches of the figure's words to Homo sapiens gene names (unchecked): PIK3C3, PIKFYVE, FIG4, PI3

Caption: Pathways of PI5P synthesis and turnover. Pathways demonstrated in vivo are shown in bold text and arrows, whereas in vitro, putative pathways are represented in italics and broken arrows. Thick arrows highlight the PI5P production pathway responsible for cell migration as reported in reference []. IpgD, invasion plasmid gene D; MTM, myotubularin; PI, phosphatidylinositol; PI(3)K, phosphoinositide 3-kinase; PI5P, phosphatidylinositol-5-phosphate; PIKfyve, phosphoinositide kinase, FYVE finger containing; PTPMP1, protein tyrosine phosphatase, mitochondrial 1.
Paper: PI5P migrates out of the PIP shadow. Kelly Devereaux, et al. EMBO Rep. 2013 Mar;14(3):214-215. PMC3589091, F1
Pathway figure: Pathways of PI5P synthesis and turnover
